Organism: Rippkaea orientalis (strain PCC 8801 / RF-1) (Cyanothece sp. (strain PCC 8801))

Sub-pathway: AMP from IMP
Step 1 of 2: Adenylosuccinate synthetase, gene purA (PCC8801_0706), UniProt B7JXN4, EC 6.3.4.4
  IMP + L-aspartate + GTP = N(6)-(1,2-dicarboxyethyl)-AMP + GDP + phosphate + 2 H(+) [RHEA:15753]
  Cofactors: Mg(2+)
  Location: Cytoplasm
  Function: Plays an important role in the de novo pathway of purine nucleotide biosynthesis. Catalyzes the first committed step in the biosynthesis of AMP from IMP.
  Evidence for the pathway: by sequence model

Pathway: AMP biosynthesis via de novo pathway (purine metabolism) in Rippkaea orientalis (strain PCC 8801 / RF-1) (Cyanothece sp. (strain PCC 8801)).
